Organism: Lactococcus lactis subsp. lactis Il1403
Source: RegPrecise 3
Regulator type: RNA regulatory element
Size: 1 genes in 1 operons
Method: comparative genomics reconstruction; positions are relative to the first gene's start codon

Regulated operons:
Operon alaS
  Element: AAAAAAAGTGCTTAT... at -208 (score 28.6)
  alaS (L0343): Alanyl-tRNA synthetase (EC 6.1.1.7)

Regulon: T-box(Ala) regulon
Biological process: Amino acid metabolism
Effector: Ala-tRNA
Regulator family: RF00230
Regulog: T-box(Ala) - Streptococcaceae
